zinc chloride
Rattus norvegicus, Comparative Toxicogenomics Database, MeSH C016837

Zinc chloride results in increased expression of protein:
- Grm5, Shank2, Shank3 (PMID 25007851)
- Mt1a, Mt2 (PMID 17637929)
- Hspd1 (PMID 19429256)

Zinc chloride results in increased phosphorylation of protein:
- Mapk1, Mapk3 (PMID 20412391)
- Raf1 (PMID 21575692)
- Src (PMID 12211081)

Zinc chloride results in increased expression of mRNA:
- Mt1a, Mt2 (PMID 17637929)
- Slc30a1, Slc30a2 (PMID 20392624)

Zinc chloride results in increased activity of protein:
- Alpl (PMID 26214600)
- Elk1 (PMID 20412391)

Zinc chloride affects the localization of protein:
- Prkca (PMID 21575692)

Interactions in context:
- [zinc chloride co-treated with Sodium Selenite] inhibits the reaction [[lead chloride co-treated with Cadmium Chloride co-treated with Mercuric Chloride co-treated with sodium arsenite] results in increased activity of ACHE protein] (PMID 36646412)
- zinc chloride inhibits the reaction [Malathion results in decreased activity of ACHE protein] (PMID 19429256)
- [zinc chloride results in increased abundance of Zinc] inhibits the reaction [[sodium arsenite results in increased abundance of Arsenic] which results in decreased activity of ACHE protein] (PMID 29233033)
- zinc chloride inhibits the reaction [N(6)-cyclohexyladenosine binds to ADORA1 protein] (PMID 10413299)
- zinc chloride inhibits the reaction [Mercuric Chloride results in decreased activity of ALAD protein] (PMID 24619859, 24679358)
- zinc chloride inhibits the reaction [Mercuric Chloride results in increased activity of ALAD protein] (PMID 22413763)
- Cadmium inhibits the reaction [zinc chloride results in increased activity of ALPL protein] (PMID 26214600)
- zinc chloride inhibits the reaction [Cadmium results in decreased activity of ALPL protein] (PMID 26214600)
- zinc chloride inhibits the reaction [Tamoxifen results in increased activity of ALPL protein] (PMID 31532279)
- Androgens inhibits the reaction [zinc chloride inhibits the reaction [Androgens binds to AR protein]] (PMID 6323860)
- Dithiothreitol inhibits the reaction [zinc chloride inhibits the reaction [Androgens binds to AR protein]] (PMID 6323860)
- zinc chloride inhibits the reaction [Androgens binds to AR protein] (PMID 6323860)
- zinc chloride affects the reaction [Cadmium Chloride results in increased expression of BAX protein] (PMID 28390674)
- zinc chloride affects the reaction [Cadmium Chloride affects the expression of BDNF mRNA] (PMID 29548726)
- [zinc chloride co-treated with lead chloride co-treated with Cadmium Chloride co-treated with Mercuric Chloride co-treated with sodium arsenite] results in increased expression of CASP3 protein (PMID 36646412)
- zinc chloride inhibits the reaction [Tamoxifen results in increased activity of CASP3 protein] (PMID 31532279)
- zinc chloride inhibits the reaction [Cadmium Chloride results in increased expression of CASP9 mRNA] (PMID 28390674)
- [zinc chloride co-treated with Sodium Selenite] inhibits the reaction [[lead chloride co-treated with Cadmium Chloride co-treated with Mercuric Chloride co-treated with sodium arsenite] results in decreased activity of CAT protein] (PMID 36646412)
- zinc chloride inhibits the reaction [Cadmium Chloride results in decreased activity of CAT protein] (PMID 23726800)
- zinc chloride inhibits the reaction [Malathion results in decreased activity of CAT protein] (PMID 19429256)
- zinc chloride inhibits the reaction [Tamoxifen results in decreased activity of CAT protein] (PMID 31532279)
- [COMMD1 protein co-treated with zinc chloride co-treated with cupric chloride] results in increased expression of SHANK2 protein (PMID 25007851)
- [COMMD1 protein co-treated with zinc chloride co-treated with cupric chloride] results in increased expression of SHANK3 protein (PMID 25007851)
- zinc chloride inhibits the reaction [ecopipam binds to DRD1 protein] (PMID 9109525)
- zinc chloride inhibits the reaction [SCH 23390 binds to DRD1 protein] (PMID 9109525)
- zinc chloride inhibits the reaction [3-N-methylspiperone binds to DRD2 protein] (PMID 9109525)
- zinc chloride inhibits the reaction [Haloperidol binds to DRD2 protein] (PMID 9109525)
- zinc chloride results in increased phosphorylation of and results in increased activity of ELK1 protein (PMID 16960431)
- zinc chloride inhibits the reaction [Mercuric Chloride results in increased activity of G6PC1 protein] (PMID 22413763)
- zinc chloride inhibits the reaction [Cadmium Chloride results in decreased activity of G6PD protein] (PMID 18972399)
- zinc chloride inhibits the reaction [Tamoxifen results in increased activity of GOT1 protein] (PMID 31532279)
- zinc chloride inhibits the reaction [Tamoxifen results in increased activity of GPT protein] (PMID 31532279)
- zinc chloride inhibits the reaction [Tamoxifen results in decreased activity of GPX1 protein] (PMID 31532279)
- AG 1879 inhibits the reaction [zinc chloride results in increased phosphorylation of GRIN2A protein] (PMID 12211081)
- zinc chloride results in increased expression of and results in increased phosphorylation of GRIN2A protein (PMID 12211081)
- AG 1879 inhibits the reaction [zinc chloride results in increased phosphorylation of GRIN2B protein] (PMID 12211081)
- zinc chloride results in increased expression of and results in increased phosphorylation of GRIN2B protein (PMID 12211081)
- Copper inhibits the reaction [zinc chloride results in increased expression of GRM5 protein] (PMID 25007851)
- zinc chloride inhibits the reaction [Cadmium Chloride results in increased activity of GSR protein] (PMID 23726800)
- zinc chloride inhibits the reaction [Copper results in decreased activity of GSR protein] (PMID 20600438)
- zinc chloride inhibits the reaction [Malathion results in decreased activity of GSR protein] (PMID 19429256)
- [Cadmium Chloride co-treated with zinc chloride] results in increased expression of GSTP1 protein (PMID 15602745)
- zinc chloride inhibits the reaction [2-phenylphenol results in increased secretion of HEXB protein] (PMID 15272608)
- zinc chloride inhibits the reaction [bitertanol results in increased secretion of HEXB protein] (PMID 15272608)
- zinc chloride inhibits the reaction [Butylated Hydroxyanisole results in increased secretion of HEXB protein] (PMID 15272608)
- zinc chloride inhibits the reaction [Butylated Hydroxytoluene results in increased secretion of HEXB protein] (PMID 15272608)
- zinc chloride inhibits the reaction [butylparaben results in increased secretion of HEXB protein] (PMID 15272608)
- zinc chloride inhibits the reaction [EPN oxon results in increased secretion of HEXB protein] (PMID 15272608)
- zinc chloride inhibits the reaction [Permethrin results in increased secretion of HEXB protein] (PMID 15272608)
- zinc chloride inhibits the reaction [prothiophos results in increased secretion of HEXB protein] (PMID 15272608)
- zinc chloride inhibits the reaction [pyridaben results in increased secretion of HEXB protein] (PMID 15272608)
- zinc chloride inhibits the reaction [salinomycin results in increased secretion of HEXB protein] (PMID 15272608)
- zinc chloride inhibits the reaction [terbufos results in increased secretion of HEXB protein] (PMID 15272608)
- [zinc chloride co-treated with Sodium Selenite] inhibits the reaction [[lead chloride co-treated with Cadmium Chloride co-treated with Mercuric Chloride co-treated with sodium arsenite] results in decreased expression of HMOX1 protein] (PMID 36646412)
- zinc chloride inhibits the reaction [Tamoxifen results in increased expression of IL1B protein] (PMID 31532279)
- zinc chloride inhibits the reaction [Sodium Selenite promotes the reaction [[lead chloride co-treated with Cadmium Chloride co-treated with Mercuric Chloride co-treated with sodium arsenite] results in increased expression of IL6 protein]] (PMID 36646412)
- zinc chloride inhibits the reaction [Tamoxifen results in increased expression of IL6 protein] (PMID 31532279)
- N,N'-diphenyl-4-phenylenediamine inhibits the reaction [zinc chloride results in increased phosphorylation of MAPK1 protein] (PMID 16960431)
- U 0126 inhibits the reaction [zinc chloride results in increased phosphorylation of MAPK1 protein] (PMID 16960431, 20412391)
- zinc chloride results in increased phosphorylation of and results in increased activity of MAPK1 protein (PMID 16960431)
- 1,3-dimethylthiourea inhibits the reaction [zinc chloride results in increased phosphorylation of MAPK3 protein] (PMID 21575692)
- AG 1879 inhibits the reaction [zinc chloride results in increased phosphorylation of MAPK3 protein] (PMID 21575692)
- Go 6976 inhibits the reaction [zinc chloride results in increased phosphorylation of MAPK3 protein] (PMID 21575692)
- manumycin inhibits the reaction [zinc chloride results in increased phosphorylation of MAPK3 protein] (PMID 21575692)
- N,N'-diphenyl-4-phenylenediamine inhibits the reaction [zinc chloride results in increased phosphorylation of MAPK3 protein] (PMID 16960431)
- U 0126 inhibits the reaction [zinc chloride results in increased phosphorylation of MAPK3 protein] (PMID 16960431, 20412391, 21575692)
- Vanadates promotes the reaction [zinc chloride results in increased phosphorylation of MAPK3 protein] (PMID 21575692)
- zinc chloride results in increased phosphorylation of and results in increased activity of MAPK3 protein (PMID 16960431)
- zinc chloride promotes the reaction [Glucose results in increased expression of MT1A mRNA] (PMID 23056475)
- zinc chloride promotes the reaction [Glucose results in increased expression of MT2A mRNA] (PMID 23056475)
- [Sodium Selenite co-treated with zinc chloride] inhibits the reaction [[lead chloride co-treated with Cadmium Chloride co-treated with Mercuric Chloride co-treated with sodium arsenite] results in increased expression of NFE2L2 protein] (PMID 36646412)
- zinc chloride inhibits the reaction [Tamoxifen results in increased expression of NOS1 protein] (PMID 31532279)
- zinc chloride promotes the reaction [Adenosine Triphosphate results in increased activity of P2RX2 protein] (PMID 16190872)
- [Cadmium Chloride co-treated with zinc chloride] results in increased expression of PCNA protein (PMID 15602745)
- 1,3-dimethylthiourea inhibits the reaction [zinc chloride affects the localization of and results in increased activity of PRKCA protein] (PMID 20800666)
- 1,3-dimethylthiourea inhibits the reaction [zinc chloride affects the localization of PRKCA protein] (PMID 21575692)
- Glucose promotes the reaction [zinc chloride affects the localization of and results in increased activity of PRKCA protein] (PMID 20800666)
- Vanadates promotes the reaction [zinc chloride affects the localization of PRKCA protein] (PMID 21575692)
- zinc chloride affects the localization of and results in increased activity of PRKCA protein (PMID 20800666)
- 1,3-dimethylthiourea inhibits the reaction [zinc chloride results in increased phosphorylation of RAF1 protein] (PMID 21575692)
- AG 1879 inhibits the reaction [zinc chloride results in increased phosphorylation of RAF1 protein] (PMID 21575692)
- Go 6976 inhibits the reaction [zinc chloride results in increased phosphorylation of RAF1 protein] (PMID 21575692)
- manumycin inhibits the reaction [zinc chloride results in increased phosphorylation of RAF1 protein] (PMID 21575692)
- Copper inhibits the reaction [zinc chloride results in increased expression of SHANK2 protein] (PMID 25007851)
- Copper inhibits the reaction [zinc chloride results in increased expression of SHANK3 protein] (PMID 25007851)
- zinc chloride affects the reaction [Cadmium Chloride affects the expression of SLC30A1 mRNA] (PMID 25653005)
- zinc chloride promotes the reaction [Glucose results in increased expression of SLC30A1 mRNA] (PMID 23056475)
- zinc chloride affects the reaction [Cadmium Chloride affects the expression of SLC30A2 mRNA] (PMID 25653005)
- zinc chloride affects the reaction [Cadmium Chloride affects the expression of SLC30A4 mRNA] (PMID 25653005)
- zinc chloride inhibits the reaction [Cadmium Chloride results in increased expression of SLC39A3 mRNA] (PMID 25653005)
- zinc chloride inhibits the reaction [Cadmium Chloride results in increased expression of SLC39A4 mRNA] (PMID 25653005)
- zinc chloride inhibits the reaction [Cadmium Chloride results in increased expression of SLC39A8 mRNA] (PMID 25653005)
- zinc chloride inhibits the reaction [Tamoxifen results in decreased activity of SOD1 protein] (PMID 31532279)
- zinc chloride inhibits the reaction [Cadmium Chloride results in decreased activity of SORD protein] (PMID 18972399)
- 1,3-dimethylthiourea inhibits the reaction [zinc chloride results in increased phosphorylation of SRC protein] (PMID 21575692)
- AG 1879 inhibits the reaction [zinc chloride results in increased phosphorylation of SRC protein] (PMID 12211081)
- Vanadates promotes the reaction [zinc chloride results in increased phosphorylation of SRC protein] (PMID 21575692)
- [Sodium Selenite co-treated with zinc chloride] affects the reaction [[lead chloride co-treated with Cadmium Chloride co-treated with Mercuric Chloride co-treated with sodium arsenite] results in increased expression of TNF protein] (PMID 36646412)
- zinc chloride inhibits the reaction [[lead chloride co-treated with Cadmium Chloride co-treated with Mercuric Chloride co-treated with sodium arsenite] results in increased expression of TNF protein] (PMID 36646412)
- zinc chloride inhibits the reaction [Tamoxifen results in increased expression of TNF protein] (PMID 31532279)
- zinc chloride inhibits the reaction [Cadmium Chloride results in decreased expression of TNFRSF11B protein] (PMID 23726800)
- zinc chloride inhibits the reaction [Cadmium Chloride results in increased expression of TNFSF11 protein] (PMID 23726800)

Effects on cell and tissue processes:
- [zinc chloride results in increased abundance of Zinc] inhibits the reaction [[[sodium arsenite results in increased abundance of Arsenic] which affects acetylcholine metabolic process] which results in increased abundance of Acetylcholine], in Cerebral Cortex (PMID 29233033)
- [zinc chloride results in increased abundance of Zinc] inhibits the reaction [[[sodium arsenite results in increased abundance of Arsenic] which affects acetylcholine metabolic process] which results in increased abundance of Acetylcholine], in Cerebellum (PMID 29233033)
- [zinc chloride results in increased abundance of Zinc] inhibits the reaction [[[sodium arsenite results in increased abundance of Arsenic] which affects acetylcholine metabolic process] which results in increased abundance of Acetylcholine], in Hippocampus (PMID 29233033)
- Quercetin inhibits the reaction [zinc chloride results in increased apoptotic DNA fragmentation], in Myoblasts, Cardiac, Cell Line (PMID 14505808)
- zinc chloride inhibits the reaction [Cadmium Chloride results in increased apoptotic DNA fragmentation], in PC12 Cells (PMID 28390674)
- zinc chloride results in increased apoptotic DNA fragmentation, in Myoblasts, Cardiac, Cell Line (PMID 14505808)
- [Rutin co-treated with zinc chloride] inhibits the reaction [Asbestos, Serpentine results in increased cell death], in Peritoneum, Macrophages (PMID 11361008)
- zinc chloride affects the reaction [Cadmium Chloride results in increased cell death], in PC12 Cells (PMID 28390674)
- zinc chloride promotes the reaction [cetalkonium chloride results in increased cell death], in Thymus Gland, Thymocytes (PMID 28257953)
- zinc chloride promotes the reaction [Hydrogen Peroxide results in increased cell death], in Thymus Gland, Cells, Cultured (PMID 30779908)
- zinc chloride results in increased cell death, in Hippocampus, Neurons (PMID 7953637)
- Quercetin inhibits the reaction [zinc chloride results in decreased cell population proliferation], in Myoblasts, Cardiac, Cell Line (PMID 14505808)
- zinc chloride promotes the reaction [cetalkonium chloride results in decreased cell population proliferation], in Thymus Gland, Thymocytes (PMID 28257953)
- zinc chloride results in decreased cell population proliferation, in Myoblasts, Cardiac, Cell Line (PMID 14505808)
- [zinc chloride co-treated with Sodium Selenite] inhibits the reaction [[[lead chloride co-treated with Cadmium Chloride co-treated with Mercuric Chloride co-treated with sodium arsenite] results in increased detection of oxidative stress] which results in increased abundance of Malondialdehyde], in Cerebral Cortex (PMID 36646412)
- [zinc chloride co-treated with Sodium Selenite] inhibits the reaction [[[lead chloride co-treated with Cadmium Chloride co-treated with Mercuric Chloride co-treated with sodium arsenite] results in increased detection of oxidative stress] which results in increased abundance of Nitric Oxide], in Cerebral Cortex (PMID 36646412)
- [zinc chloride co-treated with Sodium Selenite] inhibits the reaction [[[lead chloride co-treated with Cadmium Chloride co-treated with Mercuric Chloride co-treated with sodium arsenite] results in increased detection of oxidative stress] which results in increased abundance of Nitric Oxide], in Cerebellum (PMID 36646412)
- zinc chloride inhibits the reaction [[[lead chloride co-treated with Cadmium Chloride co-treated with Mercuric Chloride co-treated with sodium arsenite] results in increased detection of oxidative stress] which results in increased abundance of Malondialdehyde], in Cerebellum (PMID 36646412)
- [zinc chloride results in increased abundance of Zinc] inhibits the reaction [[sodium arsenite results in increased abundance of Arsenic] which results in decreased exploration behavior] (PMID 29233033)
- [cetalkonium chloride co-treated with zinc chloride] results in increased glutathione biosynthetic process, in Thymus Gland, Thymocytes (PMID 28257953)
- zinc chloride affects the reaction [Cadmium Chloride results in decreased glutathione biosynthetic process], in PC12 Cells (PMID 28390674)
- zinc chloride results in increased glutathione biosynthetic process, in Thymus Gland, Thymocytes (PMID 28257953)
- [zinc chloride co-treated with Sodium Selenite] inhibits the reaction [[[lead chloride co-treated with Cadmium Chloride co-treated with Mercuric Chloride co-treated with sodium arsenite] affects glutathione metabolic process] which results in decreased abundance of Glutathione], in Cerebral Cortex (PMID 36646412)
- [zinc chloride co-treated with Sodium Selenite] inhibits the reaction [[[lead chloride co-treated with Cadmium Chloride co-treated with Mercuric Chloride co-treated with sodium arsenite] affects glutathione metabolic process] which results in decreased abundance of Glutathione], in Cerebellum (PMID 36646412)
- [zinc chloride results in increased abundance of Zinc] inhibits the reaction [[sodium arsenite results in increased abundance of Arsenic] which results in decreased learning] (PMID 29233033)
- [zinc chloride results in increased abundance of Zinc] inhibits the reaction [[sodium arsenite results in increased abundance of Arsenic] which results in decreased locomotion involved in locomotory behavior] (PMID 29233033)
- zinc chloride inhibits the reaction [Tamoxifen results in increased membrane lipid catabolic process], in Liver (PMID 31532279)
- Quercetin inhibits the reaction [zinc chloride results in increased reactive oxygen species biosynthetic process], in Myoblasts, Cardiac, Cell Line (PMID 14505808)
- zinc chloride results in increased reactive oxygen species biosynthetic process, in Myoblasts, Cardiac, Cell Line (PMID 14505808)
- zinc chloride affects the reaction [Cadmium Chloride results in increased release of cytochrome c from mitochondria], in PC12 Cells (PMID 28390674)
- zinc chloride inhibits the reaction [Tamoxifen results in increased response to oxidative stress], in Liver (PMID 31532279)
- zinc chloride affects the reaction [Cadmium Chloride results in increased superoxide dismutase activity], in Fetus, Brain (PMID 29548726)
